Pathway figure: Deciphering the role of Nuclear FactorKB in cellular senescence
Paper: Deciphering the role of Nuclear Factor-κB in cellular senescence. Simon Vaughan, et al. Aging (Albany NY). 2011 Oct;3(10):913-919. PMC3229968, Figure 1
Automatic matches of the figure's words to Homo sapiens gene names (unchecked): LTB, TAB1, RELB, RELA

Caption: The canonical pathway can be activated by cytokines, or molecules of bacterial or viral origin such as TNFα. IKKγ/NEMO and IKKβ are essential for the phosphorylation and subsequent ubiquitination and proteosomal degradation of IκB, leading to nuclear translocation of the RELA-p50 transcription factor complex. The non-canonical pathway is activated by a more specific set of stimuli such as lymphotoxin β (LT-β). NIK and IKKα are essential for phosphorylation and subsequent ubiquitination and proteosomal processing of p100 giving rise to a transcriptionally active RELB-p52 complex.
